Curated chemical-gene interactions, Comparative Toxicogenomics Database
Organism: organism not stated

The compound results in decreased activity of protein:
- CYP17A1 (PMID 31330226)

Effects on cell and tissue processes:
- [the compound results in decreased activity of CYP17A1 protein] which results in increased negative regulation of lyase activity, in Cell-Free System (PMID 31330226)
- [[the compound results in decreased activity of CYP17A1 protein] which results in increased negative regulation of lyase activity] which results in decreased chemical synthesis of Androstenedione, in Cell-Free System (PMID 31330226)
- [the compound results in decreased activity of CYP17A1 protein] which results in increased negative regulation of oxidoreductase activity, in Cell-Free System (PMID 31330226)
- [[the compound results in decreased activity of CYP17A1 protein] which results in increased negative regulation of oxidoreductase activity] which results in decreased chemical synthesis of 17-alpha-Hydroxyprogesterone, in Cell-Free System (PMID 31330226)

Compound: abiraterone (MeSH C089740)
